Curated chemical-gene interactions, Comparative Toxicogenomics Database
Organism: organism not stated

Effects on cell and tissue processes:
- the compound promotes the reaction [Iron results in increased membrane lipid catabolic process], in Microsomes (PMID 8397141)

Compound: laudanosoline (MeSH C097013)
